Causal activity model. Organism: Homo sapiens.

1. [methionine synthase] reductase (NADPH) activity, enabled by MTRR [PMID 9501215]
Other statements:
- MTRR (located in cytosol) [PMID 18221906]

Gene products: MTRR

Model: MTRR (HGNC:7473)